Curated chemical-gene interactions, Comparative Toxicogenomics Database
Organism: organism not stated

The compound results in decreased activity of protein:
- ADRB1 (PMID 12954926)
- CYP2D6 (PMID 20345925)

Interactions in context:
- GRK5 protein affects the reaction [the compound promotes the reaction [ADRB1 protein binds to ARRB2 protein]] (PMID 22888001)
- the compound binds to and results in decreased activity of ADRB1 protein (PMID 11577025, 1312942, 15081246)
- the compound promotes the reaction [ADRB1 protein binds to ARRB2 protein] (PMID 22888001)
- the compound binds to and results in decreased activity of ADRB2 protein (PMID 10353628, 1848636)
- CYP2D6 protein results in increased metabolism of the compound (PMID 12172215, 19094446)
- the compound inhibits the reaction [SLC22A2 protein results in increased uptake of 1-Methyl-4-phenylpyridinium] (PMID 20924140)
- the compound inhibits the reaction [SLC22A8 protein results in increased uptake of p-Aminohippuric Acid] (PMID 20924140)

Effects on cell and tissue processes:
- the compound results in decreased apoptotic process, in Heart (PMID 15816327)

Compound: Metoprolol (MeSH D008790)
